MNXR202018: reaction in the MetaNetX namespace

Reaction: geranylgeranyl diphosphate (MNXM1102545) + H2O (WATER) = diphosphate (MNXM11) + (S)-(+)-nephthenol (MNXM1378071)
Mass and charge balanced.
Compounds:
- geranylgeranyl diphosphate (MNXM1102545; chebi:57533), C20H33O7P2, charge -3, SMILES CC(C)=CCCC(C)=CCCC(C)=CCCC(C)=CCOP(=O)([O-])OP(=O)([O-])[O-]
- H2O (WATER; mnx:WATER), H2O, charge 0, SMILES [H]O[H]
- diphosphate (MNXM11; chebi:33019), HO7P2, charge -3, SMILES [H]OP(=O)([O-])OP(=O)([O-])[O-]
- (S)-(+)-nephthenol (MNXM1378071; chebi:193073), C20H34O, charge 0, SMILES C/C1=C\CC/C(C)=C/C[C@@H](C(C)(C)O)CC/C(C)=C/CC1

The same reaction in each source database:
- Rhea 73995: geranylgeranyl diphosphate + H2O = (S)-(+)-nephthenol + diphosphate
